A KEGG ortholog group

Functional classification:
  KEGG Orthology (KO) > Not Included in Pathway or Brite > Unclassified: metabolism > Secondary metabolism

This ortholog is antilisterial bacteriocin subtilosin biosynthesis protein AlbG.
KEGG ortholog K27618
Symbol: albG

Genes in model organisms:
  Bacillus subtilis subsp. subtilis 168: albG

References:
  Stein T et al. Subtilosin production by two Bacillus subtilis subspecies and variance of the sbo-alb cluster. Appl Environ Microbiol 70:2349-53 (2004) doi:10.1128/AEM.70.4.2349-2353.2004
  Zheng G et al. Genes of the sbo-alb locus of Bacillus subtilis are required for production of the antilisterial bacteriocin subtilosin. J Bacteriol 181:7346-55 (1999) doi:10.1128/JB.181.23.7346-7355.1999
